Reaction: 2-hydroxyethane-1-sulfonate [side 1] + H(+) [side 1] + ADP [side 1] + phosphate [side 1] = 2-hydroxyethane-1-sulfonate [side 2] + ATP [side 1] + H2O [side 1]
Mass and charge balanced. Transport between compartments.
Compounds:
- 2-hydroxyethane-1-sulfonate (MNXM1630; chebi:61904), C2H5O4S, charge -1, SMILES O=S(=O)([O-])CCO
- H(+) (MNXM1; mnx:PROTON), H, charge 1, SMILES [H+]
- ADP (MNXM40333; chebi:456216), C10H12N5O10P2, charge -3, SMILES NC1=NC=NC2=C1N=CN2[C@@H]1O[C@H](COP(=O)([O-])OP(=O)([O-])[O-])[C@@H](O)[C@H]1O
- phosphate (MNXM9; chebi:43474), HO4P, charge -2, SMILES [H]OP(=O)([O-])[O-]
- ATP (MNXM3; chebi:30616), C10H12N5O13P3, charge -4, SMILES NC1=NC=NC2=C1N=CN2[C@@H]1O[C@H](COP(=O)([O-])OP(=O)([O-])OP(=O)([O-])[O-])[C@@H](O)[C@H]1O
- H2O (WATER; mnx:WATER), H2O, charge 0, SMILES [H]O[H]

The same reaction in each source database:
- BiGG: ADP C10H12N5O10P2 [cytosol] + H+ [cytosol] + Isethionic acid [cytosol] + Phosphate [cytosol] = ATP C10H12N5O13P3 [cytosol] + H2O H2O [cytosol] + Isethionic acid [periplasm]
- BiGG: ADP C10H12N5O10P2 [cytosol] + H+ [cytosol] + Phosphate [cytosol] + Isethionate C2H5O4S [cytosol] = ATP C10H12N5O13P3 [cytosol] + H2O H2O [cytosol] + Isethionate C2H5O4S [extracellular]
- ModelSEED: H2O [inside] + ATP [inside] + Isethionate [outside] = ADP [inside] + Phosphate [inside] + H+ [inside] + Isethionate [inside]
- VMH: Water [cytosol] + ATP [cytosol] + Isethionic acid [extracellular] => h [cytosol] + ADP [cytosol] + hydrogenphosphate [cytosol] + Isethionic acid [cytosol]
- VMH: Water [cytosol] + ATP [cytosol] + Isethionic acid [periplasm] => h [cytosol] + ADP [cytosol] + hydrogenphosphate [cytosol] + Isethionic acid [cytosol]

Names: Isethionate transport via ABC system (periplasm); Isethionate transport via ABC system; ISTNTabc; isethionate transport via ABC system; isethionate transport via ABC system (periplasm); ISETACabcpp

Source identifiers: BiGG ISETACabcpp, BiGG ISTNTabc, ModelSEED rxn05594, ModelSEED rxn08758, VMH ISETACabc, VMH ISETACabcpp
MetaNetX MNXR100880
